Curated model of A. baumannii AB5075 (BioModels MODEL2406250009): Cysteine and methionine metabolism
Organism: Acinetobacter baumannii AB5075
28 reactions and 24 genes.
The model assigns no subsystems; reactions are grouped by the KEGG pathway of their KEGG reaction, so a group may be only a fragment of its pathway.

- L-Aspartate + ATP ⇌ 4-Phospho-L-aspartate + ADP in the cytosol. Aspartate kinase (EC 2.7.2.4), encoded by ABUW_2749.
- L-Aspartate 4-semialdehyde + Nicotinamide adenine dinucleotide phosphate + Phosphate ⇌ 4-Phospho-L-aspartate + H+ + Nicotinamide adenine dinucleotide phosphate - reduced in the cytosol. Aspartate-semialdehyde dehydrogenase (EC 1.2.1.11), encoded by ABUW_3451.
- L-Homoserine + Nicotinamide adenine dinucleotide phosphate ⇌ L-Aspartate 4-semialdehyde + H+ + Nicotinamide adenine dinucleotide phosphate - reduced in the cytosol. Homoserine dehydrogenase (NADPH) (EC 1.1.1.3), encoded by ABUW_2120.
- Acetyl-CoA + L-Homoserine ⇌ Coenzyme A + O Acetyl L homoserine in the cytosol. Homoserine O trans acetylase (EC 2.3.1.31), encoded by ABUW_3406 and ABUW_3407.
- Hydrogen sulfide + O Acetyl L homoserine → Acetate + H+ + L-Homocysteine in the cytosol. O acetylhomoserine  thiol  lyase (EC 2.5.1.49), encoded by ABUW_0261.
- S-Adenosyl-L-homocysteine + H2O ⇌ Adenosine + L-Homocysteine in the cytosol. Adenosylhomocysteinase (EC 3.3.1.1), encoded by ABUW_1224.
- S-Adenosyl-L-methionine + L-Homocysteine → S-Adenosyl-L-homocysteine + H+ + L-Methionine in the cytosol. Homocysteine S-methyltransferase (EC 2.1.1.10, 2.1.1.-), encoded by ABUW_2975.
- S-Adenosyl-L-homocysteine + H2O → Adenine + S-Ribosyl-L-homocysteine in the cytosol. S-adenosylhomocysteine nucleosidase (EC 3.2.2.9), encoded by ABUW_3145 or ABUW_3859.
- ATP + H2O + L-Methionine → S-Adenosyl-L-methionine + Phosphate + Diphosphate in the cytosol. Methionine adenosyltransferase (EC 2.5.1.6), encoded by ABUW_2296.
- S-Adenosyl-L-methionine + H+ → S-Adenosylmethioninamine + CO2 in the cytosol. Adenosylmethionine decarboxylase (EC 4.1.1.50), no gene assigned.
- S-Adenosylmethioninamine + Putrescine → 5-Methylthioadenosine + H+ + Spermidine in the cytosol. Spermidine synthase (EC 2.5.1.16), no gene assigned.
- 5-Methylthioadenosine + H2O → 5-Methylthio-D-ribose + Adenine in the cytosol. Methylthioadenosine nucleosidase (EC 3.2.2.9, 3.2.2.16), encoded by ABUW_3145 or ABUW_3859.
- 5-Methylthio-D-ribose + ATP → ADP + H+ + 5-Methylthio-5-deoxy-D-ribose 1-phosphate in the cytosol. 5-methylthioribose kinase (EC 2.7.1.100), no gene assigned.
- 5-Methylthio-5-deoxy-D-ribose 1-phosphate ⇌ 5-Methylthio-5-deoxy-D-ribulose 1-phosphate in the cytosol. 5-methylthioribose-1-phosphate isomerase (EC 5.3.1.23), no gene assigned.
- 5-Methylthio-5-deoxy-D-ribulose 1-phosphate → H2O + 2,3-diketo-5-methylthio-1-phosphopentane in the cytosol. 5-Methylthio-5-deoxy-D-ribulose 1-phosphate dehydratase (EC 4.2.1.109), no gene assigned.
- H2O + L-Methionine → 2-Oxobutanoate + Ammonium + Methanethiol in the cytosol. Methionine g lyase (EC 4.4.1.11), encoded by ABUW_2150.
- 5-Methyltetrahydrofolate + L-Homocysteine → H+ + L-Methionine + 5,6,7,8-Tetrahydrofolate in the cytosol. Methionine synthase (EC 2.1.1.13), encoded by ABUW_2926.
- 5-Methyltetrahydrofolate + L-Homocysteine → L-Methionine + 5,6,7,8-Tetrahydrofolate in the cytosol. Methionine synthase (EC 2.1.1.13), encoded by ABUW_2926.
- L-Homoserine + Succinyl-CoA → Coenzyme A + O-Succinyl-L-homoserine in the cytosol. Homoserine O-succinyltransferase (EC 2.3.1.46), no gene assigned.
- L-Cysteine + O-Succinyl-L-homoserine → L-Cystathionine + H+ + Succinate in the cytosol. O-succinylhomoserine lyase (L-cysteine) (EC 2.5.1.48), encoded by ABUW_2150.
- L-Cystathionine + H2O → L-Homocysteine + Ammonium + Pyruvate in the cytosol. Cystathionine b-lyase (EC 4.4.1.8), encoded by ABUW_0403.
- H2O + O-Succinyl-L-homoserine → 2-Oxobutanoate + H+ + Ammonium + Succinate in the cytosol. O succinylhomoserine lyase  elimination   reversible (EC 4.2.99.9, 2.5.1.48, 4.3.1.-), encoded by ABUW_2150.
- L-Methionine Sulfoxide + Reduced thioredoxin → H2O + L-Methionine + Oxidized thioredoxin in the cytosol. L-methionine-S-oxide reductase (EC 1.8.4.14, 1.8.4.13), encoded by (ABUW_0517 and ABUW_3423) or ABUW_3276 or ABUW_0517 or ABUW_3423 or (ABUW_3276 and ABUW_3423).
- Acetyl-CoA + L-Serine ⇌ O-Acetyl-L-serine + Coenzyme A in the cytosol. Serine O-acetyltransferase (EC 2.3.1.30), encoded by ABUW_2362 or ABUW_2415.
- O-Acetyl-L-serine + Hydrogen sulfide → Acetate + L-Cysteine + H+ in the cytosol. Cysteine synthase (EC 2.5.1.65, 2.5.1.47), encoded by ABUW_3305 or ABUW_3709.
- L-Cysteine + H2O → Hydrogen sulfide + Ammonium + Pyruvate in the cytosol. Cysteine Desulfhydrase (EC 4.4.1.8, 4.4.1.1, 4.4.1.28), encoded by ABUW_0403 or ABUW_2150.
- O-Acetyl-L-serine + Thiosulfate → Acetate + S-Sulfo-L-cysteine in the cytosol. O-acetyl-L-serine sulfhydrylase (EC 2.5.1.47), encoded by ABUW_3277 or ABUW_3305.
- L-Glutamate + 2-keto-4-methylthiobutyrate → 2-Oxoglutarate + L-Methionine in the cytosol. 2-keto-4-methylthiobutyrate transamination (EC 2.6.1.5, 2.6.1.57), encoded by ABUW_2223 or ABUW_3810.

Genes: ABUW_1224, ABUW_3145, ABUW_3859, ABUW_0261, ABUW_3451, ABUW_2749, ABUW_0403, ABUW_2150, ABUW_3305, ABUW_3709, ABUW_2975, ABUW_2120, ABUW_3406, ABUW_3407, ABUW_2296, ABUW_2926, ABUW_0517, ABUW_3423, ABUW_3276, ABUW_2362, ABUW_2415, ABUW_3277, ABUW_2223, ABUW_3810